# 3,4-Didehydroadipyl-CoA <=> 5-Carboxy-2-pentenoyl-CoA
KEGG reaction R11769

[Equation]
3,4-Didehydroadipyl-CoA <=> 5-Carboxy-2-pentenoyl-CoA

[Compounds]
  5-Carboxy-2-pentenoyl-CoA (C14144, C27H42N7O19P3S)
  3,4-Didehydroadipyl-CoA (C19682, C27H42N7O19P3S)

[Substrate-product pairs]
  5-Carboxy-2-pentenoyl-CoA / 3,4-Didehydroadipyl-CoA (RC01078)

[Pathways]
  Benzoate degradation (map00362)
  Microbial metabolism in diverse environments (map01120)

[Comment]
  enzyme not yet characterized
